6-methyl-heptanoyl-ACP (cpd11553) in ModelSEED biochemistry

formula C19H35N2O8PRS, charge -1, mass 483.0

Formed in:
- NADPH + H+ + 6-methyl-trans-hept-2-enoyl-ACP <=> NADP + 6-methyl-heptanoyl-ACP (rxn05416, EC 1.3.1.0)
- NADH + H+ + 6-methyl-trans-hept-2-enoyl-ACP <=> NAD + 6-methyl-heptanoyl-ACP (rxn05446, EC 1.3.1.0)
Consumed in:
- Malonyl-acyl-carrierprotein- + 6-methyl-heptanoyl-ACP <=> CO2 + ACP + 8-methyl-3-oxo-nonanoyl-ACP (rxn05417, EC 2.3.1.0)